cis-2-Hydroxycinnamate
KEGG compound C05838
Also called: 2-Coumarinate

Properties:
Formula: C9H8O3
Exact mass: 164.0473
Mol weight: 164.16

Reactions:
cis-beta-D-Glucosyl-2-hydroxycinnamate + H2O <=> cis-2-Hydroxycinnamate + D-Glucose (R04998, EC 3.2.1.21)
cis-2-Hydroxycinnamate <=> Coumarin + H2O (R04999)

Pathways:
Biosynthesis of various plant secondary metabolites (map00999)
Biosynthesis of secondary metabolites (map01110)

Classification:
Phytochemical compounds > Phenylpropanoids > Monolignols > Others

Cross-references:
PubChem: 8131
ChEBI: 28873
NIKKAJI: J2.367.125E
